Organism: Mus musculus

Ligands in cell-cell communication lists:
Cyclic GMP: listed by MEBOCOST; metabolite enzyme

Receptor: Pde3b
Protein name: cGMP-inhibited 3',5'-cyclic phosphodiesterase 3B